Pathway figure: TGFB signalling pathway
Paper: The Dynamic Roles of TGF-β Signalling in EBV-Associated Cancers. Sharmila Velapasamy, et al. Cancers (Basel). 2018 Aug;10(8):247. PMC6115974, F1

Caption: The TGF-β signalling pathway. Binding of an activated TGF-β ligand to TGFR-2 recruits and activates TGFR-1. This, in turn, phosphorylates Smad2 and/or Smad3 (R-Smads), which then form complexes with Smad4 (Co-Smad) and translocate into nucleus to regulate the transcription of various target genes. Smad7 (I-Smad) inhibits the pathway through various mechanisms, including mediating the degradation of TGFR-1, inhibiting phosphorylation of Smad2/Smad3 or inhibiting the formation of the Smad2/3-Samd4 complex. In addition to the canonical Smad-dependent signalling, activated TGF-β receptors can trigger other signalling pathways including ERK-MAPK, p38-MAPK, PI3K-Akt and JNK.
